MNXR173171: [1,4-(N-Acetyl-beta-D-glucosaminyl)]n glycanohydrolase

Reaction: N-acetyl-beta-D-glucosamine = H2O
Not balanced or not checked.
Compounds:
- N-acetyl-beta-D-glucosamine (MNXM2138; chebi:28009), C8H15NO6, charge 0, SMILES CC(=O)N[C@@H]1[C@@H](O)[C@H](O)[C@@H](CO)O[C@H]1O
- H2O (WATER; mnx:WATER), H2O, charge 0, SMILES [H]O[H]
EC numbers: 3.2.1.14 (chitinase)

The same reaction in each source database:
- ModelSEED rxn15160 ([1,4-(N-Acetyl-beta-D-glucosaminyl)]n glycanohydrolase; R01206): H2O = N-Acetyl-beta-D-glucosamine
